A compound

## Properties
- Formula: C10H17O8PR2(C5H8O5PR)n

## Reactions
- dATP + this compound <=> Diphosphate + this compound (R00375, EC 2.7.7.7)
- dGTP + this compound <=> Diphosphate + this compound (R00376, EC 2.7.7.7)
- dCTP + this compound <=> Diphosphate + this compound (R00377, EC 2.7.7.7)
- dTTP + this compound <=> Diphosphate + this compound (R00378, EC 2.7.7.7)
- Deoxynucleoside triphosphate + DNA(n) <=> Diphosphate + DNA(n+1) (R00379, EC 2.7.7.31, 2.7.7.49)
- S-Adenosyl-L-methionine + this compound <=> S-Adenosyl-L-homocysteine + 5-Methylcytosine in DNA (R00380, EC 2.1.1.37)
- ATP + DNA(n) + 5'-Phospho-DNA(m) <=> AMP + Diphosphate + DNA(n+m) (R00381, EC 6.5.1.1, 6.5.1.6)
- NAD+ + DNA(n) + 5'-Phospho-DNA(m) <=> AMP + Nicotinamide D-ribonucleotide + DNA(n+m) (R00382, EC 6.5.1.2, 6.5.1.6)
- ADP + DNA(n) + 5'-Phospho-DNA(m) <=> AMP + Orthophosphate + DNA(n+m) (R10822, EC 6.5.1.7)
- GTP + DNA(n) + 5'-Phospho-DNA(m) <=> GMP + Diphosphate + DNA(n+m) (R10823, EC 6.5.1.7)

## Pathways
- Purine metabolism (map00230)
- Pyrimidine metabolism (map00240)
- Metabolic pathways (map01100)
- beta-Lactam resistance (map01501)
- Neutrophil extracellular trap formation (map04613)
- Cytosolic DNA-sensing pathway (map04623)
- Amyotrophic lateral sclerosis (map05014)
- Pathways in cancer (map05200)
- Hepatocellular carcinoma (map05225)
- Gastric cancer (map05226)

## Networks
- Human immunodeficiency virus 1 (HIV-1) (nt06161)
- Human cytomegalovirus (HCMV) (nt06167)
- Herpes simplex virus 1 (HSV-1) (nt06168)
- Shigella (nt06182)
- Telomerase activity (cancer) (nt06232)
- DNA adduct formation (cancer) (nt06250)
- Gastric cancer (nt06261)
- Hepatocellular carcinoma (nt06263)
- CGAS-STING signaling (nt06520)

Name of this compound: DNA
KEGG compound C00039
Also called: DNAn; DNAn+1; (Deoxyribonucleotide)n; (Deoxyribonucleotide)m; (Deoxyribonucleotide)n+m; Deoxyribonucleic acid

## Comment
- Generic compound in reaction hierarchy

## Cross-references
- CAS: 9007-49-2
- PubChem: 3341
- NIKKAJI: J209.154B
